Pentose phosphate pathway in Drosophila yakuba (Fruit fly)

Class: Carbohydrate degradation

Sub-pathway: D-ribulose 5-phosphate from D-glucose 6-phosphate (oxidative stage)
Step 1 of 3: Glucose-6-phosphate 1-dehydrogenase, gene Zw, UniProt Q27638, EC 1.1.1.49
  D-glucose 6-phosphate + NADP(+) => 6-phospho-D-glucono-1,5-lactone + NADPH + H(+) [RHEA:15841]
  Location: Cytoplasm, cytosol
  Evidence for the pathway: by similarity
